MNXR195268: aryl sulfotransferase

Reaction: adenosine 3',5'-bisphosphate + O-methoxycatechol-O-sulphate = 3'-phosphoadenylyl sulfate + guaiacol
Mass and charge balanced.
Compounds:
- adenosine 3',5'-bisphosphate (MNXM1103458; chebi:58343), C10H11N5O10P2, charge -4, SMILES NC1=NC=NC2=C1N=CN2[C@@H]1O[C@H](COP(=O)([O-])[O-])[C@@H](OP(=O)([O-])[O-])[C@H]1O
- O-methoxycatechol-O-sulphate (MNXM158918; chebi:89609), C7H8O5S, charge 0, SMILES COC1=CC=CC=C1OS(=O)(=O)O
- 3'-phosphoadenylyl sulfate (MNXM1104555; chebi:58339), C10H11N5O13P2S, charge -4, SMILES NC1=NC=NC2=C1N=CN2[C@@H]1O[C@H](COP(=O)([O-])OS(=O)(=O)[O-])[C@@H](OP(=O)([O-])[O-])[C@H]1O
- guaiacol (MNXM731226; chebi:28591), C7H8O2, charge 0, SMILES COC1=CC=CC=C1O
EC numbers: 2.8.2.1 (aryl sulfotransferase)

The same reaction in each source database:
- SABIO-RK 15905: 3'-Phosphoadenylyl sulfate + Guaiacol = Adenosine 3',5'-bisphosphate + Guaiacol sulfate
